AMP biosynthesis via de novo pathway in Ralstonia nicotianae (strain ATCC BAA-1114 / GMI1000) (Ralstonia solanacearum)

Class: Purine metabolism

Sub-pathway: AMP from IMP
Step 1 of 2: Adenylosuccinate synthetase, gene purA (RSc1226), UniProt Q8Y019, EC 6.3.4.4
  IMP + L-aspartate + GTP = N(6)-(1,2-dicarboxyethyl)-AMP + GDP + phosphate + 2 H(+) [RHEA:15753]
  Cofactors: Mg(2+)
  Location: Cytoplasm
  Evidence for the pathway: by sequence model
